Caption: Schematic representation of the processes underlying the proposed hypothesis of the temperature and CO2 effects on isoprene synthesis. (A) and (B) correspond to the sub-optimal temperature of photosynthesis, and (C) and (D) to the temperature above the thermal optimum of photosynthesis at low (A, C) and high CO2 (B, D) concentrations. Under low [CO2], the light-saturated photosynthesis is Rubisco limited (Jmax>Vcmax; see for definition), while under high [CO2], photosynthesis it is limited by ribulose-1,5-bisphosphate (RuBP) regeneration or triose phosphate utilization (Jmax<Vcmax), especially under low temperatures. The energy in excess to that used for CO2 assimilation is available for isoprene production and photorespiration. The energy partitioning to CO2 and O2 reduction in the Calvin-Benson (CB) cycle, and MEP pathway is represented by white arrows. The Pi pool size is higher at low [CO2] than at high [CO2] and this could favor enhanced involvement of extrachloroplastic PEP sources via PEP/phosphate translocator (PPT). The cytosolic PEP pool size is lower at higher temperatures due to the greater activity of PEP carboxylase enzyme. However, heat stress can trigger enhanced starch and sucrose turnover and, thus, a greater net release of Pi from sugar phosphates. Under higher temperature and supra-optimum [CO2], greater availability of carbon intermediates and photosynthetic energy can increase MEP pathway activity. This results in increases in DMADP availability and, together with the strong effect of temperature on isoprene synthase activity (IspS), this enhances the rate of isoprene synthesis. Note the thicker arrows indicate a higher flow of intermediaries (black arrows) and energy (white arrows) in response to the change in temperature and CO2 concentration. Metabolites: 2-PG, 2-phosphoglycolate; F16BP, fructose 1,6-bisphosphate. Explanations of other abbreviations are given in the and .
Paper: Alternative Carbon Sources for Isoprene Emission. Vinícius Fernandes de Souza, et al. Trends Plant Sci. 2018 Dec;23(12):1081-1101. PMC6354897, F3
Pathway figure: The processes underlying the proposed hypothesis of the temperature and CO2 effects on isoprene synthesis
